Organism: Homo sapiens
Source: PhosphoSitePlus regulatory sites

Modified sites with a known effect (3):
- Y102 phosphorylation: DVREPVRyFSSVEEV | domain CABIT | function: molecular association, regulation | process: cell differentiation, induced; signaling pathway regulation | protein binding: GRB2 (induced) | PMID 24003223
- Y429 phosphorylation: APPAEIPyEELWAHQ | function: molecular association, regulation | process: cell differentiation, induced; signaling pathway regulation | protein binding: GRB2 (induced); SHP-2 (induced) | PMID 24003223
- Y551 phosphorylation: SPDTYSLyCYPCTWG | function: molecular association, regulation | process: cell differentiation, induced; signaling pathway regulation | protein binding: GRB2 (induced) | PMID 24003223

Protein: GAREM2 (GRB2 associated regulator of MAPK1 subtype 2)
Protein type: Unknown function
UniProt: Q75VX8
